Reaction: ATP + D-Tagatose 6-phosphate <-> ADP + D-Tagatose 2,6-bisphosphate (SABIO-RK)

Rattus norvegicus: 6-phosphofructo-2-kinase (EC 2.7.1.105), Pfkfb1 (P07953). Source: The sugar phosphate specificity of rat hepatic 6-phosphofructo-2-kinase/fructose-2,6-bisphosphatase (PMID 2987258).
  - ATP + D-Tagatose 6-phosphate => D-Tagatose 2,6-bisphosphate + ADP; tissue liver; pH 7.5; concentration(ATP) 0.0005 M, Vmax 1.5e-07 mol s^-1 g^-1, Km(D-Tagatose 6-phosphate) 0.015 M, concentration(unknown compound) 0.06 mg/ml, kcat/Km(D-Tagatose 6-phosphate) 1 M^-1 s^-1